Caption: Proposed biosynthetic pathway for four components found in PFCA and PFC [,,,,].
Paper: A New Monoterpene from the Leaves of a Radiation Mutant Cultivar of Perilla frutescens var. crispa with Inhibitory Activity on LPS-Induced NO Production. Bomi Nam, et al. Molecules. 2017 Sep;22(9):1471. PMC6151837, F6
Pathway figure: Proposed biosynthetic pathway for four components found in PFCA and PFC [,,,,]
